Organism: Homo sapiens
Source: HPA subcellular, additional location

Members (3):
NCKAP5, RASSF2, SDE2

Category: Cytosol;Golgi apparatus;Plasma membrane